Text mining of the figure suggests these Homo sapiens genes: EGFR, ANXA6, MSC, MIR770, MICE, RAG2, NUCLEOLIN, SNHG14, AGAP2-AS1, BCL2, STAT5B, FOXM1

Caption: EVs derived from TNBC cells line can transfer various biomolecules to recipient cells, thereby modulated their biological functions. 1. EVs carrying EGFR contribute to drug resistance in recipient cells. ANXA6-containing EVs inhibit the ubiquitin-proteasome pathway, leading to EGFR-mediated tumour growth and proliferation. 2. EVs secreted by SK-BR-3 and BT-474 cell lines transport bioactive molecules such as TGF-beta, PD-L1, lncRNA AGAP2 and SNHG14, which promote tumour growth and resistance to trastuzumab. 3. miR-770 derived from THP1 cells enhances apoptosis and counteracts drug resistance. VEGF-derived siRNA and let-7 miRNA target AS1411, which inhibits nucleolin proteins, thereby increasing drug sensitivity. Let-7a miRNA, when loaded into EVs and introduced into TNBC HCC70 cells, was tested in Rag2−/− mice resulting Let-7a miRNA suppresses tumor growth by blocking the EGFR signaling pathway. 4. EVs from Hs578Ts cells carrying miR-134 reduce metastasis by inhibiting HSP90 activity, increase sensitivity to cisplatin, vincristine, and 5-fluorouracil, and inhibit tumor cell proliferation
Paper: Extracellular vesicles in triple-negative breast cancer: current updates, challenges and future prospects. Prashant Kumar Tiwari, et al. Front Mol Biosci. 2025;12(NA). PMC12034555, F3
Pathway figure: EVs derived from TNBC cells line can transfer various biomolecules to recipient cells, thereby modulated their biological functions
